Dysregulation of GABAergic Signaling in Neurodevelomental Disorders: Targeting Cation-Chloride Co-transporters to Re-establish a Proper E/I Balance
Dysregulation of GABAergic Signaling in Neurodevelomental Disorders: Targeting Cation-Chloride Co-transporters to Re-establish a Proper E/I Balance. Enrico Cherubini, et al. Front Cell Neurosci. 2021;15:813441. PMC8766311, F2

Alterations in developmental GABA shift lead to neuropsychiatric disorders. (A) The persistent depolarizing action of GABA beyond the critical period, impairs network excitability and the E/I balance. Abnormal reactive microglia, produces high levels of ROS, often associated with an inflammatory state caused by a dysfunction of the immune system. BDNF, released from microglia contributes to downregulate KCC2 with consequent enhancement of network excitability. (B) The early hyperpolarizing action of GABA at birth, caused by the reduced expression of NKCC1, following deletion of TrkB from immature DGCs, at the time when these cells integrate the classical tri-synaptic pathway, severely alters the morphology and circuitry downstream of DGCs. In (A,B) both pre (GABAergic interneurons, green) and post synaptic (targeted cells, violet) elements are represented. Red arrows indicate the direction of Cl− flux through GABAA receptor channels.

Possible Homo sapiens genes, matched automatically to the figure's text: GC
